Pathway figure: Targeting Sphingolipids for Cancer Therapy
Paper: Targeting Sphingolipids for Cancer Therapy. Osmel Companioni, et al. Front Oncol. 2021;11:745092. PMC8560795, F2
Possible Homo sapiens genes, matched automatically to the figure's text: SMS, ACY1, DES, SPHK1, SPP1
Possible Mus musculus genes, matched automatically to the figure's text: Spt, Sms, Acy1, Des, Sphk1, Spp1, Spl

Caption: Sphingolipid metabolic pathways. The sphingolipid modulators (in red) and affected tumor processes (processes by which molecules promote tumor growth are indicated with red arrows, whereas those that inhibit tumor growth are indicated with green arrows) are shown. Ceramide is the central molecule that is synthesized through the de novo pathway or other catabolic pathways through conversion from ceramide-1-phosphate, sphingomyelin, sphingosine, glycosphingoplidis, or sulfatides (glucosyl or galactosyl-ceramide). Figure created with BioRender.com.
